# testosterone:NAD+ 17-oxidoreductase
KEGG reaction R01836

Equation:
Testosterone + NAD+ <=> Androstenedione + NADH + H+

Compounds:
NAD+ (C00003, C21H28N7O14P2)
NADH (C00004, C21H29N7O14P2)
H+ (C00080, H)
Androstenedione (C00280, C19H26O2)
Testosterone (C00535, C19H28O2)

Substrate-product pairs:
NAD+ / NADH (RC00001)
Androstenedione / Testosterone (RC00127)

Pathways:
Steroid hormone biosynthesis (map00140)
Steroid degradation (map00984)
Metabolic pathways (map01100)
Microbial metabolism in diverse environments (map01120)

Modules:
C19-Steroid hormone biosynthesis, pregnenolone => testosterone => dihydrotestosterone (M00976)

Enzymes:
3alpha(17beta)-hydroxysteroid dehydrogenase (NAD+) (EC 1.1.1.239)
3(or 17)beta-hydroxysteroid dehydrogenase (EC 1.1.1.51)

Orthologs:
aldo-keto reductase family 1 member C3 (AKR1C3, K04119): human AKR1C8, AKR1C3
3(or 17)beta-hydroxysteroid dehydrogenase (K05296)
17beta-estradiol 17-dehydrogenase / 3alpha(17beta)-hydroxysteroid dehydrogenase (NAD+) (HSD17B2, K13368): human HSD17B2
17beta-estradiol 17-dehydrogenase / all-trans-retinol dehydrogenase (NAD+) / 3alpha(17beta)-hydroxysteroid dehydrogenase (NAD+) (HSD17B6, K13369): human HSD17B6
17beta-estradiol 17-dehydrogenase / 3alpha(17beta)-hydroxysteroid dehydrogenase (NAD+) / 3-oxoacyl-[acyl-carrier protein] reductase alpha subunit (HSD17B8, K13370): human HSD17B8

Comment:
NADP+ (see R01838)

Cross-references:
RHEA: 14932
